Pathway figure: Colorectal cancer: therapeutic targeting of oncogenic signaling cascades
Paper: Signaling pathways involved in colorectal cancer: pathogenesis and targeted therapy. Qing Li, et al. Signal Transduct Target Ther. 2024;9(NA). PMC11456611, F7
Automatic matches of the figure's words to Homo sapiens gene names (unchecked): TSC1, TSC2, PTEN, CCND1, PDK1

Caption: Colorectal cancer: therapeutic targeting of oncogenic signaling cascades. This figure illustrates key oncogenic signaling pathways in colorectal cancer, focusing on receptor tyrosine kinases (RTKs) such as EGFR and HER2/HER3, and their downstream cascades. It highlights the targeted therapies Cetuximab and Osimertinib for EGFR, Trastuzumab and Neratinib for HER2/HER3, AMG510 for KRAS, Binimetinib for MEK1/2, as well as Alpelisib and Copanlisib, which target the PI3K pathway by inhibiting the PI3K p110α subunit. These inhibitors disrupt critical signaling cascades (Ras/Raf/MEK/ERK and PI3K/AKT/mTOR pathways) involved in cell proliferation, growth, and survival, demonstrating their potential effectiveness in treating colorectal cancer
